PHOSPHO-NARX (cpd29512) in ModelSEED biochemistry

Formed in:
- ATP + NARX-MONOMER <=> ADP + PHOSPHO-NARX (rxn28031)
Consumed in:
- NARL-MONOMER + PHOSPHO-NARX <=> NARX-MONOMER + PHOSPHO-NARL (rxn28027)
- NARP-MONOMER + PHOSPHO-NARX <=> NARX-MONOMER + PHOSPHO-NARP (rxn28029)